Cocaine
Macaca mulatta, Comparative Toxicogenomics Database, MeSH D003042

Cocaine results in increased expression of protein:
- GRIA1, GRIA2, GRIA3, GRIK1 (PMID 16363995)

Cocaine results in increased expression of mRNA:
- PDYN (PMID 12786988)
- SLC6A3 (PMID 11165777)

Cocaine results in decreased expression of protein:
- DRD1 (PMID 9414012)

Cocaine results in decreased expression of mRNA:
- OPRM1 (PMID 10081923)

Cocaine binds to protein:
- SLC6A3 (PMID 11746736)

Interactions in context:
- Cocaine affects the reaction [SCH 23390 binds to DRD1 protein] (PMID 18769473, 9414012)
- [benzamide analog binds to and results in decreased activity of DRD3 protein] which affects the susceptibility to Cocaine (PMID 10591881)
- [eticlopride binds to and results in decreased activity of DRD3 protein] which affects the susceptibility to Cocaine (PMID 10591881)
- [fluoroclebopride binds to and results in decreased activity of DRD3 protein] which affects the susceptibility to Cocaine (PMID 10591881)
- [Haloperidol binds to and results in decreased activity of DRD3 protein] which affects the susceptibility to Cocaine (PMID 10591881)
- [Spiperone binds to and results in decreased activity of DRD3 protein] which affects the susceptibility to Cocaine (PMID 10591881)
- Cocaine results in increased expression of and results in increased phosphorylation of GRIN1 protein (PMID 16363995)
- Cocaine affects the reaction [(1R-(exo,exo))-3-(4-fluorophenyl)-8-methyl-8- azabicyclo(3.2.1)octane-2-carboxylic acid, methyl ester binds to SLC6A3 protein] (PMID 18769473)

Effects on cell and tissue processes:
- Cocaine results in increased cell death, in Fetus, Cerebral Cortex (PMID 10632900)
